MYOM2 (Homo sapiens): relations recorded in Comparative Toxicogenomics Database
Pathway Commons computed the links between genes from records about chemicals. Many just mean that two genes share a chemical or a treatment in the cited papers.

MYOM2 has its state changed by CXCL8 [PMID 25435355, 28238931]; HSPA1A [PMID 25435355, 31730894].
MYOM2 is affected by 3-methylcholanthrene [PMID 20348232]; Aflatoxin B2 alpha [PMID 30157460]; O-methyleugenol [PMID 32234424]; acrylamide [PMID 32763439]; aflatoxin B1 [PMID 22100608]; benzo[a]pyrene [PMID 22610609, 25435355, 27901495, 30157460, 32234424]; benzo[e]pyrene [PMID 30157460]; bisphenol A [PMID 31601247]; choline [PMID 17616785]; daunorubicin [PMID 26537877, 28940058]; doxorubicin [PMID 26537877, 28940058, 29803840]; etoposide [PMID 29397400]; fulvestrant [PMID 31601247]; methapyrilene [PMID 30157460]; methylarsonous acid [PMID 23487506]; mitoxantrone [PMID 26537877, 28940058]; quercitrin [PMID 25193878]; sodium arsenite [PMID 28589171]; sunitinib [PMID 31533062]; thapsigargin [PMID 29453283]; valproic acid [PMID 29154799].
MYOM2 is in a complex with AHR.